# Hydroquinidine
KEGG drug group DG01791

[Class]
  Cardiovascular agent
  DG01653  Antiarrhythmics
  DG01652  Class I antiarrhythmic agent
  DG01649  Class Ia antiarrhythmic agent

[Members]
  D08048  Hydroquinidine (DCF)
  D08049  Hydroquinidine hydrochloride

[Comment]
  ATC code: C01BA13
